MNXR194672: reaction in the MetaNetX namespace

Reaction: reduced [NADPH--hemoprotein reductase] (MNXM1090405) + asperterpenoid A (MNXM1128760) + O2 (MNXM735438) = oxidized [NADPH--hemoprotein reductase] (MNXM1090406) + asperterpenoid C (MNXM1128762) + H2O (WATER)
Not balanced or not checked.

The same reaction in each source database:
- Rhea 66844: asperterpenoid A + reduced [NADPH--hemoprotein reductase] + O2 = asperterpenoid C + oxidized [NADPH--hemoprotein reductase] + H2O + H(+)
